Organism: Caulobacter vibrioides (strain NA1000 / CB15N) (Caulobacter crescentus)

Member: Phosphatidylglycerol--prolipoprotein diacylglyceryl transferase, gene lgt (CCNA_00525), UniProt B8GZV6, EC 2.5.1.145
  L-cysteinyl-[prolipoprotein] + a 1,2-diacyl-sn-glycero-3-phospho-(1'-sn-glycerol) = an S-1,2-diacyl-sn-glyceryl-L-cysteinyl-[prolipoprotein] + sn-glycerol 1-phosphate + H(+) [RHEA:56712]
  Location: Cell inner membrane; Multi-pass membrane protein
  Function: Catalyzes the transfer of the diacylglyceryl group from phosphatidylglycerol to the sulfhydryl group of the N-terminal cysteine of a prolipoprotein, the first step in the formation of mature lipoproteins.
  Evidence for the pathway: by sequence model

Pathway: lipoprotein biosynthesis (diacylglyceryl transfer) (protein modification) in Caulobacter vibrioides (strain NA1000 / CB15N) (Caulobacter crescentus).
